Protoheme IX farnesyltransferase (gene CTAB, UniProt B9EB27, HMDBP13645); also called Heme B farnesyltransferase, Heme O synthase

Organism: Macrococcoides caseolyticum JCSC5402
EC: 2.5.1.141
Specific function: Converts heme B (protoheme IX) to heme O by substitution of the vinyl group on carbon 2 of heme B porphyrin ring with a hydroxyethyl farnesyl side group.
Domains: UbiA (PF01040)

Associated metabolites
Hydroxyethyl

Pathways
Biosynthesis of cofactors (map01240); Biosynthesis of secondary metabolites (map01110); heme O biosynthesis; Oxidative phosphorylation (map00190); Porphyrin and chlorophyll metabolism (map00860)

Gene Ontology
Biological process: heme O biosynthetic process
Cellular component: integral to membrane; plasma membrane
Molecular function: protoheme IX farnesyltransferase activity

References
PMID 19074389